fabp3 (ZFIN:ZDB-GENE-020318-2)
GO-CAM causal activity model. Organism: Danio rerio.

Annotated activities:
- fabp3 acts causally upstream of or within chordate embryonic development [mutant phenotype: PMID 23823803]
- fabp3 acts causally upstream of or within heart development [mutant phenotype: PMID 23823803]
- fabp3 acts causally upstream of or within heart looping [mutant phenotype: PMID 23823803]